# frj (Membrane-bound acylglycerophosphatidylinositol O-acyltransferase frj, Q9VMD5), Drosophila melanogaster

Lipid metabolism enzyme curated in SwissLipids (SLP:000001064). Curated reactions: 4.

1. 1-hexadecanoyl-sn-glycero-3-phosphocholine + (9Z)-hexadecenoyl-CoA => 1-hexadecanoyl-2-(9Z-hexadecenoyl)-sn-glycero-3-phosphocholine + CoA (RHEA:37208)
2. (9Z)-hexadecenoyl-CoA + 1-hexadecanoyl-sn-glycero-3-phosphoethanolamine => 1-hexadecanoyl-2-(9Z-hexadecenoyl)-sn-glycero-3-phosphoethanolamine + CoA (RHEA:37420)
3. (5Z,8Z,11Z,14Z)-eicosatetraenoyl-CoA + 1-acyl-sn-glycero-3-phospho-1D-myo-inositol => CoA + 1-acyl-2-arachidonoyl-sn-glycero-3-phospho-1D-myo-inositol(1-) (RHEA:37016)
4. 1-(9Z-octadecenoyl)-sn-glycero-3-phospho-L-serine + (9Z)-hexadecenoyl-CoA => 1-(9Z-octadecenoyl)-2-(9Z-hexadecenoyl)-sn-glycero-3-phospho-L-serine + CoA (RHEA:37400)